Organism: Hahella chejuensis (strain KCTC 2396)

Sub-pathway: malonyl-CoA from acetyl-CoA
Step 1 of 1: Acetyl-coenzyme A carboxylase carboxyl transferase subunit beta, gene accD (HCH_02438), UniProt Q2SJC9, EC 2.1.3.15
  N(6)-carboxybiotinyl-L-lysyl-[protein] + acetyl-CoA = N(6)-biotinyl-L-lysyl-[protein] + malonyl-CoA [RHEA:54728]
  Cofactors: Zn(2+)
  Location: Cytoplasm
  Evidence for the pathway: by sequence model

Pathway: malonyl-CoA biosynthesis (lipid metabolism) in Hahella chejuensis (strain KCTC 2396).
